Gsk3b
Organism: Mus musculus
Protein name: Glycogen synthase kinase-3 beta

Ligands in cell-cell communication lists:
- Ctnnb1 (Catenin beta-1): listed by Ding 2016